ID2B (Homo sapiens): relations recorded in Comparative Toxicogenomics Database
Gene-to-gene relations here were derived automatically, often by joining two papers through a shared chemical. They need not mean that one gene acts on the other.

ID2B has its expression controlled by TP53 [PMID 15016801].
ID2B is affected by 5-fluorouracil; CGP 52608 [PMID 28238834]; Lactic Acid [PMID 30851411]; Selenium [PMID 19244175]; aflatoxin B1 [PMID 27153756]; amphotericin B [PMID 28534445].
ID2B is in a complex with RORA.